Organism: Homo sapiens

Regulation collected from pathway and interaction resources:
STUB1 (E3 ubiquitin-protein ligase CHIP) inhibits [this gene product] [HPRD, IntAct, Lit-BM-17, SIGNOR, SPIKE; PMID 16275660]

Intercellular roles and location: intracellular, transmembrane

Target: ATCAY
Identifier: Q86WG3
Protein name: Caytaxin